Relations of Homo sapiens SLC2A3P1 in Comparative Toxicogenomics Database, through Pathway Commons

SLC2A3P1 is affected by 2,3,7,8-tetrachlorodibenzodioxine [PMID 21632981]; benzo[a]pyrene [PMID 21632981]; chloropicrin [PMID 26352163]; paracetamol [PMID 21420995]; resorcinol [PMID 22623647].